Regulon: SAH_riboswitch regulon
Species: Ralstonia eutropha H16
Database: RegPrecise 3
Biological process: Methionine metabolism
Effector: S-adenosylhomocysteine
Regulator family: RF01057
Regulog: SAH_riboswitch - Ralstonia
Regulator type: RNA regulatory element
Size: 3 genes in 1 operons
Method: comparative genomics reconstruction; positions are relative to the first gene's start codon

Regulated operons:
Operon ahcY-PF04020-metF
  Element: ACTCCGAGGAGCGTT... at -237 (score 52)
  ahcY (H16_A0244): Adenosylhomocysteinase (EC 3.3.1.1)
  PF04020 (H16_A0245): Predicted membrane protein
  metF (H16_A0246): 5,10-methylenetetrahydrofolate reductase (EC 1.5.1.20)
